Regulon: GosR regulon
Species: Bifidobacterium breve DSM 20213
Database: RegPrecise 3
Biological process: Galactooligosaccharide utilization; Galactan utilization
Effector: Galactobiose
Regulator family: LacI
Regulator locus tag: BIFBRE_02226
Regulog: GosR - Bifidobacteriaceae
Regulator type: Transcription factor
Size: 1 genes in 1 operons
Method: comparative genomics reconstruction; positions are relative to the first gene's start codon

Regulated operons:
- gosB. Sites: TTGGTACACAGGTGTATCAT at -260 (score 6.3); TTGGTACATGGGTGTACCAA at -232 (score 5.6). Genes: gosB (BIFBRE_02223): Putative galactooligosaccharide ABC transporter, substrate-binding component.
